A biosynthetic gene cluster
Organism: Streptomyces sp. (NCBI taxon 1931)
Biosynthetic class: PKS
Locus: LC365285.1
Annotation: completeness unknown, quality questionable, entry retired (Entry is spread over multiple contigs).

References: PMID 29466301

This cluster makes lactomycins A-C (MIBiG BGC0001643).

Compounds
- lactomycins A-C